Reaction: 1,2-Diacyl-sn-glycerol(16:0/20:5(5Z,8Z,11Z,14Z,17Z)) (MNXM1091517) + Phosphatidylethanolamine(18:0/18:2(9Z,12Z)) (MNXM1093869) = Triacylglycerol (16:0/20:5(5Z,8Z,11Z,14Z,17Z)/18:2(9Z,12Z)) (MNXM1094181) + 1-octadecanoyl-sn-glycero-3-phosphoethanolamine (MNXM722840)
Not balanced or not checked.

The same reaction in each source database:
- BiGG: 1-Acyl-sn-glycero-3-phosphoethanolamine (n-C18:0) + Triacylglycerol (16:0/20:5(5Z,8Z,11Z,14Z,17Z)/18:2(9Z,12Z)) = 1,2-Diacyl-sn-glycerol(16:0/20:5(5Z,8Z,11Z,14Z,17Z)) + Phosphatidylethanolamine(18:0/18:2(9Z,12Z))

Names: Phospholipid: diacylglycerol acyltransferase (16:0/20:5(5Z,8Z,11Z,14Z,17Z)/18:2(9Z,12Z))

Source identifiers: BiGG PLDAGAT_PALM_EPA_LNA_PE_12_c
MetaNetX MNXR161958
